MNXR178724: TRANS-RXNAVI-26433.ce.brachyexp.CPD-10682_CPD-10682

Reaction: loliose (MNXM5813) [side 1] = loliose (MNXM5813) [side 2]
Mass and charge balanced. Transport between compartments.
Compounds:
- loliose (MNXM5813; chebi:50661), C18H32O16, charge 0, SMILES OC[C@H]1O[C@H](O[C@@H]2[C@@H](O)[C@@H](O[C@]3(CO)O[C@H](CO)[C@@H](O)[C@@H]3O)O[C@H](CO)[C@H]2O)[C@H](O)[C@@H](O)[C@H]1O

The same reaction in each source database:
- ModelSEED rxn29388 (TRANS-RXNAVI-26433.ce.brachyexp.CPD-10682_CPD-10682): alpha-D-Gal-(1->3)-alpha-D-Gal-(1->2)-beta-D-Fru [outside] = alpha-D-Gal-(1->3)-alpha-D-Gal-(1->2)-beta-D-Fru [inside]
